5H-benzo(4,5)cyclohepta(1,2-b)pyridin-5-one
organism not stated, Comparative Toxicogenomics Database, MeSH C561052

5H-benzo(4,5)cyclohepta(1,2-b)pyridin-5-one binds to protein modified form:
- MET (PMID 21608528)

5H-benzo(4,5)cyclohepta(1,2-b)pyridin-5-one results in decreased activity of protein:
- PDGFRA (PMID 21608528)
